Organism: Homo sapiens

Regulation collected from pathway and interaction resources:
1. ATR (Serine/threonine-protein kinase ATR) acts on [this gene product] [SPIKE; PMID 17478428]
2. MYC (Myc proto-oncogene protein) activates [this gene product] [SPIKE; PMID 17093053]
3. Signalling regulators without a cited paper, each activates [this gene product]: AURKB [Wang]
4. E2F4 (Transcription factor E2F4) induces transcription of [this gene product] [DoRothEA-A, HTRIdb, PAZAR, ReMap, RegNetwork, TRED, DoRothEA confidence A; PMID 17531812]
5. TCF7L2 (Transcription factor 7-like 2) induces transcription of [this gene product] [NTNU.Curated; PMID 23095742]
6. Binding partners, no direction known: LIG4 [HPRD, Lit-BM-17; PMID 12589063]; NCAPD2 [HPRD, SPIKE, Wang; PMID 10958694, 17268547]; NCAPG [SPIKE, Wang; PMID 17268547]; NCAPG2 [HINT, SPIKE; PMID 17268547, 33961781]; NCAPH [HINT, IntAct, SPIKE, Wang; PMID 17268547, 21633354, 26496610, 35271311]; NCAPH2 [HINT, IntAct, SPIKE; PMID 17268547, 33961781, 35271311]; SMC4 [HINT, HPRD, IntAct, SPIKE, Wang; PMID 17113138, 17268547, 9789013, 30021884, 17145710]

Intercellular roles and location: intracellular

Target: SMC2
Identifier: O95347
Protein name: Structural maintenance of chromosomes protein 2